Enzyme: glucarate dehydratase
EC 4.2.1.40
Class: Lyases > Carbon-oxygen lyases > Hydro-lyases
Systematic name: D-glucarate hydro-lyase (5-dehydro-4-deoxy-D-glucarate-forming)
Also called: D-glucarate dehydratase; D-glucarate hydro-lyase

[Reaction]
D-glucarate = 5-dehydro-4-deoxy-D-glucarate + H2O

[Reactions in KEGG]
D-Glucarate <=> 2-Dehydro-3-deoxy-D-glucarate + H2O (R08056)
D-Glucarate <=> 5-Dehydro-4-deoxy-D-glucarate + H2O (R02752)

[Substrates]
D-glucarate

[Products]
5-dehydro-4-deoxy-D-glucarate; H2O

[Pathways]
Ascorbate and aldarate metabolism (map00053)
Metabolic pathways (map01100)

[Orthologs]
glucarate dehydratase (gudD, K01706): E. coli gudD

[History]
EC 4.2.1.40 created 1972

[References]
Blumenthal HJ. D-Glucarate dehydrase. Methods Enzymol 9:660-665 (1966)
